MNXR161309: Phospholipid: diacylglycerol acyltransferase (16:1(9Z)/20:5(5Z,8Z,11Z,14Z,17Z)/18:2(9Z,12Z))

Reaction: 1,2-Diacyl-sn-glycerol(16:1(9Z)/20:5(5Z,8Z,11Z,14Z,17Z)) (MNXM1091529) + Phosphatidylcholine(16:0/18:2(9Z,12Z)) (MNXM1093722) = 1-16:0-2-lysophosphatidylcholine (MNXM1091649) + Triacylglycerol (16:1(9Z)/20:5(5Z,8Z,11Z,14Z,17Z)/18:2(9Z,12Z)) (MNXM1094207)
Not balanced or not checked.
Compounds:
- 1,2-Diacyl-sn-glycerol(16:1(9Z)/20:5(5Z,8Z,11Z,14Z,17Z)) (MNXM1091529; biggM:12dgr1619Z205n3)
- Phosphatidylcholine(16:0/18:2(9Z,12Z)) (MNXM1093722; biggM:pc160182n6)
- 1-16:0-2-lysophosphatidylcholine (MNXM1091649; biggM:1agpc160)
- Triacylglycerol (16:1(9Z)/20:5(5Z,8Z,11Z,14Z,17Z)/18:2(9Z,12Z)) (MNXM1094207; biggM:tag1619Z205n3182n6)

The same reaction in each source database:
- BiGG PLDAGAT_HDE_EPA_LNA_PC_2_c (Phospholipid: diacylglycerol acyltransferase (16:1(9Z)/20:5(5Z,8Z,11Z,14Z,17Z)/18:2(9Z,12Z))): 1-16:0-2-lysophosphatidylcholine + Triacylglycerol (16:1(9Z)/20:5(5Z,8Z,11Z,14Z,17Z)/18:2(9Z,12Z)) = 1,2-Diacyl-sn-glycerol(16:1(9Z)/20:5(5Z,8Z,11Z,14Z,17Z)) + Phosphatidylcholine(16:0/18:2(9Z,12Z))
